Spaca6 (MGI:MGI:1922452)
GO-CAM causal activity model. Organism: Mus musculus.

Annotated activities:
- Spaca6 has no recorded molecular function [GO_REF:0000015]
- Spaca6 acts causally upstream of or within fusion of sperm to egg plasma membrane involved in single fertilization [PMID 24275887]
Other statements:
- Spaca6 (located in membrane) [PMID 24275887]